Regulon: FruR regulon
Organism: Bifidobacterium longum NCC2705
Source: RegPrecise 3
Regulator type: Transcription factor
Size: 4 genes in 1 operons
Method: comparative genomics reconstruction; positions are relative to the first gene's start codon
Biological process: Fructose utilization
Regulator family: ROK
Regulator locus tag: BL1340
Regulog: FruR - Bifidobacteriaceae

Regulated operons:
- fruR-fruK-PF06824-PF07221. Site: ATCAATTAACAGCGTTAATATCT at -92 (score 7.3). Genes: fruR (BL1340): Transcriptional regulator of fructose utilization, ROK family; fruK (BL1339): Fructokinase (EC 2.7.1.4); PF06824 (BL1338): Six-hairpin glycosidases superfamily protein; PF07221 (BL1337): N-acylglucosamine 2-epimerase family protein.
